Pathway: 7-cyano-7-deazaguanine biosynthesis
Organism: Geobacillus kaustophilus (strain HTA426)

Class: Purine metabolism

Member: 7-cyano-7-deazaguanine synthase, gene queC (GK0975), UniProt Q5L1C0, EC 6.3.4.20
  7-carboxy-7-carbaguanine + NH4(+) + 2 ATP => 7-cyano-7-carbaguanine + 2 AMP + 2 diphosphate + 2 H(+) [RHEA:27982]
  7-carboxy-7-carbaguanine + ATP + H(+) => 7-carboxyadenylyl-7-carbaguanine + diphosphate [RHEA:85175]
  7-carboxyadenylyl-7-carbaguanine + NH4(+) => 7-amido-7-carbaguanine + AMP + 2 H(+) [RHEA:85179]
  7-amido-7-carbaguanine + ATP => 7-iminomethyladenylyl-7-carbaguanine + diphosphate [RHEA:85183]
  7-iminomethyladenylyl-7-carbaguanine => 7-cyano-7-carbaguanine + AMP + H(+) [RHEA:85187]
  Cofactors: Zn(2+)
  Evidence for the pathway: by sequence model
